PROT
Class: transporter
Family: Glycine transporter subfamily
Genes: human SLC6A7; mouse Slc6a7; rat Slc6a7

Ligands:
1. LP-403812 (inhibitor, inhibition, selective; pIC50 7.0; human; PMID 19159658)
2. compound 58 [PMID: 25037917] (inhibitor, inhibition, selective; pIC50 7.7; human; PMID 25037917)